ModelSEED biochemistry: reactions without an EC number (Published Model) (part 1 of 8)

1253 reactions.

H2O + APS + trdrd <=> AMP + Sulfite + trdox
  rbs_131, rxn11051; not balanced as written (MI:H:-3/O:-1|CI:-1)
H2O + Cystathionine => NH3 + 2-Oxobutyrate + Cysteine
  rbs_210, rxn11079
ATP + L-Asparagine + tRNA(Asn) <=> PPi + AMP + L-asparaginyl-tRNA(asn)
  rbs_371, rxn11114; not balanced as written (CPDFORMERROR)
3 NADH + 3 H+ + Nitrite => H2O + 3 NAD + NH3
  rbs_495, rxn11161; not balanced as written (MI:H:-1/O:-1|CI:1)
H2O + O2 + Phosphate + Pyruvate <=> CO2 + H2O2 + Acetylphosphate
  pyruvate oxidase, rxn11175; dG'0 1.5 +/- 1.3 kcal/mol (Group contribution); not balanced as written (MI:H:-1/O:-1|CI:1)
ATP + L-Aspartate + L-Glutamine => PPi + AMP + L-Glutamate + L-Asparagine
  ASNSYNB-RXN, rxn11214; also called asparagine synthetase; asparagine synthetase B; not balanced as written (MI:H:1/O:1|CI:-1)
PPi => 2 Phosphate
  INORGPYROPHOSPHAT-RXN, rxn11226; dG'0 -37.1 +/- 1.5 kcal/mol (dGPredictor); also called inorganic pyrophosphatase; not balanced as written (MI:H:1/O:1|CI:-1)
Formate + 7,8-Dihydroneopterin 3'-triphosphate => 2 H2O + GTP
  GTP cyclohydrolase I / 2-amino-4-hydroxy-6-hydroxymethyldihydropteridine pyrophosphokinase, rxn11232; also called gtp cyclohydrolase i; not balanced as written (MI:H:-3/O:-1|CI:-1)
ATP + L-Alanine + UDP-MurNAc => H2O + ADP + Phosphate + UDP-N-acetylmuramoyl-L-alanine
  UDP-N-acetylmuramate-alanine ligase, rxn11251; not balanced as written (MI:H:1/O:1|CI:-1)
ATP + D-Glutamate + UDP-N-acetylmuramoyl-L-alanine => H2O + ADP + Phosphate + UDP-N-acetylmuramoyl-L-alanyl-D-glutamate
  UDP-N-acetylmuramoylalanine D-glutamate ligase, rxn11252; not balanced as written (MI:H:1/O:1|CI:-1)
ATP + L-Lysine + UDP-N-acetylmuramoyl-L-alanyl-D-glutamate => H2O + ADP + Phosphate + UDP-N-acetylmuramoyl-L-alanyl-D-glutamyl-L-lysine
  UDP-MurNac-tripeptide synthetase, rxn11253; not balanced as written (MI:H:1/O:1|CI:-1)
ATP + Ala-Ala + UDP-N-acetylmuramoyl-L-alanyl-D-glutamyl-L-lysine <=> H2O + ADP + Phosphate + UDP-N-acetylmuramoyl-L-alanyl-D-glutamyl-L-lysyl-D-alanyl-D-alanine
  UDP-N-acetylmuramoylalanyl-D-glutamyl-2,6-diaminopimelate--D-alanyl- D-alanyl ligase, rxn11254; not balanced as written (MI:H:1/O:1|CI:-1)
Pyruvate + Anthranilate => NH3 + Chorismate
  anthranilate synthase component I, rxn11283; not balanced as written (MI:H:-3/O:-1|CI:-1)
0.5 O2 + p-hydroxyphenylpyruvate => CO2 + 4-Hydroxyphenylacetate
  4-hydroxyphenylpyruvate oxidase, rxn11349
H2O + ATP + GTP + Sulfate => Phosphate + PPi + GDP + APS
  rll_616, rxn11356; dG'0 -28.1 +/- 1.7 kcal/mol (dGPredictor)
O2 + 2 2-Octaprenylphenol => 2 2-Octaprenyl-6-hydroxyphenol
  2-octaprenylphenol hydroxylase, rxn12225
0.5 O2 + 2-Nitropropane => Nitrite + Acetone
  2-nitropropane dioxygenase, rxn12295
NADH + H+ + Acetoacetyl-CoA <=> NAD + (R)-3-Hydroxybutanoyl-CoA
  BHBDCLOS-RXN, rxn27735; dG'0 -2.1 +/- 1.7 kcal/mol (openTECR)
Acetyl-CoA + 3-Methyl-2-oxobutanoate => CoA + 2-Isopropylmalate
  2-ISOPROPYLMALATESYN-RXN, rxn30571; not balanced as written (MI:H:1/O:1|CI:-1)
3-Hydroxyisobutyryl-CoA => CoA + 3-Hydroxyisobutyrate
  3-HYDROXYISOBUTYRYL-COA-HYDROLASE-RXN, rxn30581; not balanced as written (MI:H:1/O:1|CI:-1)
6-phospho-D-glucono-1-5-lactone => 6-Phospho-D-gluconate
  6PGLUCONOLACT-RXN, rxn30593; dG'0 -41.1 +/- 1.7 kcal/mol (dGPredictor); not balanced as written (MI:H:1/O:1|CI:-1)
NADPH + H+ + ALCTT <=> NADP + DIOH-ISOVALERATE
  ACETOLACTREDUCTOISOM-RXN, rxn30594; dG'0 -6.4 +/- 0.3 kcal/mol (eQuilibrator)
H2O + Adenosine => Adenine + Ribose
  ADENOSINE-NUCLEOSIDASE-RXN, rxn30599; dG'0 -4.1 +/- 0.6 kcal/mol (eQuilibrator)
Galactose <=> alpha-D-Galactose
  ALDOSE1EPIM-RXN, rxn30604
Allantoate <=> CO2 + NH3 + CPD-598
  ALLANTOATE-DEIMINASE-RXN, rxn30605; not balanced as written (MI:H:4/O:1|CI:2)
NAD + Allysine => NADH + L-2-Aminoadipate
  ALLYSINE-DEHYDROG-RXN, rxn30608; not balanced as written (MI:O:1|CI:-2)
H2O + Melibiose <=> beta-D-Glucose + Galactose
  ALPHAGALACTOSID-RXN, rxn30609
ATP => 2 Phosphate + AMP
  APYRASE-RXN, rxn30614; dG'0 -80.3 +/- 1.6 kcal/mol (dGPredictor); not balanced as written (MI:H:2/O:2|CI:-2)
3-Ureidopropanoate => CO2 + NH3 + beta-Alanine
  BETA-UREIDOPROPIONASE-RXN, rxn30622; not balanced as written (MI:H:4/O:1|CI:2)
H2O + LACT <=> beta-D-Glucose + Galactose
  BETAGALACTOSID-RXN, rxn30623; dG'0 -1.8 +/- 0.8 kcal/mol (eQuilibrator)
ApppA => ADP + AMP
  BIS(5'-ADENOSYL)-TRIPHOSPHATASE-RXN, rxn30624; dG'0 -41.6 +/- 1.8 kcal/mol (dGPredictor); not balanced as written (MI:O:1|CI:-2)
CO2 => H2CO3
  CARBODEHYDRAT-RXN, rxn30625; dG'0 -48.0 +/- 0.0 kcal/mol (Group contribution); not balanced as written (MI:H:-1/O:-1|CI:1)
CO2 + L-Phenylalanine => Pretyrosine
  CARBOXYCYCLOHEXADIENYL-DEHYDRATASE-RXN, rxn30626; not balanced as written (MI:H:-1/O:-1|CI:1)
D-Carnitine <=> Carnitine
  CARNRACE-RXN, rxn30628; dG'0 0.3 +/- 0.6 kcal/mol (eQuilibrator)
Chlorophyll <=> Phytol + Chlorophyllide
  CHLOROPHYLLASE-RXN, rxn30629; not balanced as written (MI:C:1/H:4/O:1/R:-1|CI:-1)
Citrulline => CO2 + NH3 + Ornithine
  CITRULLINASE-RXN, rxn30630; not balanced as written (MI:H:4/O:1|CI:2)
Deoxycytidine => NH3 + Deoxyuridine
  CYTIDEAM-RXN, rxn30636; dG'0 -37.4 +/- 1.6 kcal/mol (dGPredictor); not balanced as written (MI:H:3/O:1|CI:1)
Cytidine => NH3 + Uridine
  CYTIDEAM2-RXN, rxn30637; dG'0 -37.4 +/- 1.6 kcal/mol (dGPredictor); not balanced as written (MI:H:3/O:1|CI:1)
O2 + 4 Cytochromes-C-Reduced <=> 4 Cytochromes-C
  CYTOCHROME-C-OXIDASE-RXN, rxn30638; not balanced as written (CPDFORMERROR)
D-Lactate + 2 Cytochromes-C <=> Pyruvate + 2 Cytochromes-C-Reduced
  D-LACTATE-DEHYDROGENASE-(CYTOCHROME)-RXN, rxn30647; not balanced as written (CPDFORMERROR)
dCTP => NH3 + dUTP
  DCTP-DEAM-RXN, rxn30650; not balanced as written (MI:H:3/O:1|CI:1)
D-Cysteine => NH3 + Pyruvate + H2S
  DCYSDESULF-RXN, rxn30651; not balanced as written (MI:H:1/O:1|CI:-1)
Isopentenyldiphosphate + all-trans-Decaprenyl diphosphate => PPi + all-trans-undecaprenyl diphosphate
  DECAPCISTRANSFER-RXN, rxn30652
Dihydrodipicolinate => Pyruvate + L-Aspartate4-semialdehyde
  DIHYDRODIPICSYN-RXN, rxn30653; not balanced as written (MI:H:-5/O:-2|CI:-1)
CTP + Dolichol <=> H+ + CDP + DOLICHOLP
  DOLICHOL-KINASE-RXN, rxn30659; dG'0 -4.1 +/- 0.8 kcal/mol (eQuilibrator)
ATP + TPP => ADP + TTP
  DTDPKIN-RXN, rxn30662; not balanced as written (MI:C:-2/H:-4/N:-2/O:4/S:-1|CI:-2)
dUTP => PPi + dUMP
  DUTP-PYROP-RXN, rxn30663; dG'0 -42.8 +/- 1.6 kcal/mol (dGPredictor); not balanced as written (MI:H:1/O:1|CI:-1)
O2 + L-Ascorbate + 1-Aminocyclopropane-1-carboxylate <=> CO2 + HCN + Dehydroascorbate + Ethylene
  ETHYL-RXN, rxn30664; not balanced as written (MI:H:-3/O:-2|CI:1)
H2O + 7 ATP + 14 NADPH + 8 Acetyl-CoA + 6 H+ => 14 NADP + 7 ADP + 7 Phosphate + 8 CoA + Palmitate
  FA_Synth, rxn30666
NAD + Formaldehyde => NADH + Formate
  FORMALDEHYDE-DEHYDROGENASE-RXN, rxn30668; dG'0 -60.1 +/- 1.8 kcal/mol (dGPredictor); not balanced as written (MI:O:1|CI:-2)
10-Formyltetrahydrofolate => Formate + Tetrahydrofolate
  FORMYLTHFDEFORMYL-RXN, rxn30670; dG'0 -48.2 +/- 1.8 kcal/mol (dGPredictor); not balanced as written (MI:H:1/O:1|CI:-1)
TPP + Undecaprenyl-diphospho N-acetylglucosamine-N-acetylmannosaminuronate-N-acetamido-4,6-dideoxy-D-galactose => dTDP-4-acetamido-4,6-dideoxy-D-galactose + Undecaprenyl-diphospho-N-acetylglucosamine-N-acetylmannosaminuronate
  FUC4NACTRANS-RXN, rxn30671; not balanced as written (MI:C:2/H:3/N:2/O:-4/S:1|CI:1)
Fumarylacetoacetate => Fumarate + Acetoacetate
  FUMARYLACETOACETASE-RXN, rxn30672; not balanced as written (MI:H:1/O:1|CI:-1)
L-Galactono-1,4-lactone + 2 Cytochromes-C <=> L-Ascorbate + 2 Cytochromes-C-Reduced
  GALACTONOLACTONE-DEHYDROGENASE-RXN, rxn30675; not balanced as written (CPDFORMERROR)
NAD + Phosphate + Glyceraldehyde3-phosphate <=> NADH + 2 H+ + DPG
  GAPOXNPHOSPHN-RXN, rxn30676; dG'0 -7.2 +/- 1.5 kcal/mol (dGPredictor)
NAD + L-Glutamate => NADH + NH3 + 2-Oxoglutarate
  GLUTAMATE-DEHYDROGENASE-(NAD(P)+)-RXN-(NAD), rxn30678; dG'0 -24.8 +/- 1.5 kcal/mol (dGPredictor); not balanced as written (MI:H:1/O:1|CI:-1)
Oxidized glutathione => H2O2 + 2 GSH
  GLUTATHIONE-PEROXIDASE-RXN, rxn30681; not balanced as written (MI:H:-4/O:-2)
Ubiquinone-8 + DL-Glyceryl 1-phosphate => Glycerone-phosphate + Ubiquinol-8
  GLYC3PDEHYDROG-RXN, rxn30682
ATP + Glycerol <=> ADP + H+ + DL-Glyceryl 1-phosphate
  GLYCEROL-KIN-RXN, rxn30683; dG'0 -1.6 +/- 0.6 kcal/mol (eQuilibrator)
NAD + Glycolaldehyde => NADH + Glycolate
  GLYCOLALD-DEHYDROG-RXN, rxn30685; not balanced as written (MI:O:1|CI:-2)
(R)-S-Lactoylglutathione => GSH + D-Lactate
  GLYOXII-RXN, rxn30687; not balanced as written (MI:H:1/O:1|CI:-1)
ATP + L-Glutamine + XMP => PPi + AMP + L-Glutamate + GMP
  GMP-SYN-GLUT-RXN, rxn30688; not balanced as written (MI:O:1|CI:-2)
GTP => Formate + 7,8-Dihydroneopterin 3'-triphosphate
  GTP-CYCLOHYDRO-I-RXN, rxn30690; not balanced as written (MI:H:1/O:1|CI:-1)
GTP => PPi + Formate + 2,5-Diamino-6-(5'-phosphoribosylamino)-4-pyrimidineone
  GTP-CYCLOHYDRO-II-RXN, rxn30691; not balanced as written (MI:H:4/O:3|CI:-2)
Guanine => NH3 + XAN
  GUANINE-DEAMINASE-RXN, rxn30692; not balanced as written (MI:H:3/O:1|CI:1)
Guanosine => NH3 + Xanthosine
  GUANOSINE-DEAMINASE-RXN, rxn30693; not balanced as written (MI:H:3/O:1|CI:1)
7,8-Dihydroneopterin 3'-triphosphate => PPi + Dihydroneopterin phosphate
  H2NEOPTERINP3PYROPHOSPHOHYDRO-RXN, rxn30694; dG'0 -42.8 +/- 1.6 kcal/mol (dGPredictor); not balanced as written (MI:H:1/O:1|CI:-1)
NAD + L-Histidinal => NADH + L-Histidine
  HISTALDEHYD-RXN, rxn30696; not balanced as written (MI:H:-1/O:1|CI:-3)
Phosphoribosyl-ATP => PPi + Phosphoribosyl-AMP
  HISTPRATPHYD-RXN, rxn30699; dG'0 -43.4 +/- 1.9 kcal/mol (dGPredictor); not balanced as written (MI:O:1|CI:-2)
13(S)-EOD => (9Z,11E,14Z)-(13S)-hydroperoxyoctadeca-(9,11,14)-trienoate
  HYDROPEROXIDE-DEHYDRATASE-RXN, rxn30700; not balanced as written (MI:O:-1)
Acetyl-CoA + Acetoacetyl-CoA => CoA + HMG-CoA
  HYDROXYMETHYLGLUTARYL-COA-SYNTHASE-RXN, rxn30701; not balanced as written (MI:H:1/O:1|CI:-1)
H+ + FADH2 + 3-Hydroxy-L-1-pyrroline-5-carboxylate => FAD + 4-hydroxy-L-proline
  HYDROXYPRODEHYDROG-RXN, rxn30702
NAD + 3-Hydroxy-L-1-pyrroline-5-carboxylate => NADH + L-erythro-4-Hydroxyglutamate
  HYDROXYPYRROLINEDEH-RXN, rxn30703; not balanced as written (MI:H:3/O:2|CI:-1)
2 NADH + Malonyl-CoA + strcoa <=> 2 NAD + CoA + CO2 + Icosanoyl-CoA
  ICOSANOYL-COA-SYNTHASE-RXN-(NAD), rxn30704; not balanced as written (MI:H:1/O:-1|CI:3)
2 NADPH + Malonyl-CoA + strcoa <=> 2 NADP + CoA + CO2 + Icosanoyl-CoA
  ICOSANOYL-COA-SYNTHASE-RXN-(NADP), rxn30705; not balanced as written (MI:H:1/O:-1|CI:3)
CO2 + Indoleglycerol phosphate => 1-(2-carboxyphenylamino)-1-deoxyribulose 5-phosphate
  IGPSYN-RXN, rxn30707; not balanced as written (MI:H:-1/O:-1|CI:1)
NAD + IMP => NADH + XMP
  IMP-DEHYDROG-RXN, rxn30709; not balanced as written (MI:H:1/O:1|CI:-1)
O2 + 2 Indoleacetaldehyde => H2O2 + 2 Indoleacetate
  INDOLE-3-ACETALDEHYDE-OXIDASE-RXN, rxn30711; not balanced as written (MI:O:2|CI:-2)
H2O + Inosine => HYXN + Ribose
  INOSINE-NUCLEOSIDASE-RXN, rxn30713; dG'0 -5.5 +/- 0.5 kcal/mol (eQuilibrator)
NAD + Isopentenyldiphosphate => NADH + 1-Hydroxy-2-methyl-2-butenyl 4-diphosphate
  ISPH2-RXN-(NAD), rxn30714; not balanced as written (MI:H:-1/O:-1|CI:1)
NADP + Isopentenyldiphosphate => NADPH + 1-Hydroxy-2-methyl-2-butenyl 4-diphosphate
  ISPH2-RXN-(NADP), rxn30715; not balanced as written (MI:H:-1/O:-1|CI:1)
O2 + 2 L-Ascorbate <=> 2 Dehydroascorbate
  L-ASCORBATE-OXIDASE-RXN, rxn30720; not balanced as written (MI:H:-2/O:-2|CI:2)
Dehydroascorbate => H2O2 + L-Ascorbate
  L-ASCORBATE-PEROXIDASE-RXN, rxn30721; not balanced as written (MI:H:-3/O:-2|CI:1)
O2 + 4 Catechol <=> 4 Semidione
  LACCASE-RXN, rxn30723; not balanced as written (CPDFORMERROR)
NAD + L-Lactaldehyde => NADH + L-Lactate
  LACTALDDEHYDROG-RXN, rxn30724; not balanced as written (MI:O:1|CI:-2)
O2 + 2-Oxoglutarate + cis-3,4-Leucopelargonidin => CO2 + Succinate + Pelargonidin
  LEUCPEL-RXN, rxn30725; not balanced as written (MI:H:-4/O:-2)
UDP-2,3-bis(3-hydroxytetradecanoyl)glucosamine => UMP + Lipid X
  LIPIDXSYNTHESIS-RXN, rxn30726; not balanced as written (MI:O:1|CI:-2)
O2 + Phosphate + 4 H+ + 6-7-Dimethyl-8--1-D-ribityllumazine => 4--1-D-Ribitylamino-5-aminouracil + 3-4-dihydroxy-2-butanone4-phosphate
  LUMAZINESYN-RXN, rxn30727; not balanced as written (CI:4)
Acetyl-CoA + Glyoxalate => CoA + L-Malate
  MALSYN-RXN, rxn30728; dG'0 -40.4 +/- 1.8 kcal/mol (dGPredictor); not balanced as written (MI:H:1/O:1|CI:-1)
H2O + Amylose <=> alpha-D-Glucose
  MALTODEXGLUCOSID-RXN, rxn30729; not balanced as written (MI:R:-2)
O2 + L-Inositol => Glucuronate
  MYO-INOSITOL-OXYGENASE-RXN, rxn30735; not balanced as written (MI:H:-3/O:-1|CI:-1)
N-Carbamoylputrescine => CO2 + NH3 + Putrescine
  N-CARBAMOYLPUTRESCINE-AMIDASE-RXN, rxn30736; not balanced as written (MI:H:4/O:1|CI:2)
NADH + Nitrate <=> NAD + Nitrite
  NITRATE-REDUCTASE-(NADH)-RXN, rxn30739; not balanced as written (MI:O:-1|CI:2)
CO2 + Phosphoenolpyruvate => Phosphate + Oxaloacetate
  PEPCARBOX-RXN, rxn30745; not balanced as written (MI:H:-1/O:-1|CI:1)
ADP + H+ + DPG <=> ATP + 3-Phosphoglycerate
  PHOSGLYPHOS-RXN, rxn30746; dG'0 2.6 +/- 1.5 kcal/mol (dGPredictor)
Porphobilinogen => 2 5-Aminolevulinate
  PORPHOBILSYNTH-RXN, rxn30749; not balanced as written (MI:H:-5/O:-2|CI:-1)
O2 + ProtoporphyrinogenIX <=> Protoporphyrin
  PROTOPORGENOXI-RXN, rxn30750; not balanced as written (MI:H:-6/O:-2)
H2O + L-Glutamine + PRPP => PPi + L-Glutamate + 5-Phosphoribosylamine
  PRPPAMIDOTRANS-RXN, rxn30751
Phosphate + Quinolinate => Glycerone-phosphate + Iminoaspartate
  QUINOLINATE-SYNTHA-RXN, rxn30754; not balanced as written (MI:H:-5/O:-2|CI:-1)
Phosphate + H2O2 + Quinolinate => O2 + L-Aspartate + Glycerone-phosphate
  QUINOLINATE-SYNTHE-MULTI-RXN, rxn30755; not balanced as written (MI:H:-5/O:-2|CI:-1)
methylthioribulose-1-phosphate <=> CPD-84
  R145-RXN, rxn30756; not balanced as written (MI:O:-1|CI:2)
NAD + 1-Octanal => NADH + octanoate
  R222-RXN, rxn30757; not balanced as written (MI:O:1|CI:-2)
Vinyl cyanide => NH3 + Acrylate
  R309-RXN, rxn30758; not balanced as written (MI:H:4/O:2)
D-Ribulose5-phosphate <=> L-Xylulose 5-phosphate
  RIBULP3EPIM-RXN, rxn30768; dG'0 0.2 +/- 0.2 kcal/mol (openTECR)
NADPH + O2 + Palmitate => NADP + 16-Hydroxypalmitate
  RXN-1061, rxn30769; not balanced as written (MI:H:-1/O:-1|CI:1)
NADPH + O2 + 16-Hydroxypalmitate => NADP + 10,16-Dihydroxyhexadecanoic acid
  RXN-1062, rxn30770; not balanced as written (MI:H:-1/O:-1|CI:1)
2 NADPH + O2 + Oleate => 2 NADP + 18-Hydroxyoleate
  RXN-1063, rxn30771; not balanced as written (MI:H:-2/O:-1|CI:2)
NADPH + O2 + 18-Hydroxyoleate => NADP + 9,10-Epoxy-18-hydroxystearate
  RXN-1064, rxn30772; not balanced as written (MI:H:-1/O:-1|CI:1)
NADPH + O2 + 4-Coumarate => NADP + Caffeate
  RXN-1103, rxn30774; not balanced as written (MI:H:-1/O:-1|CI:1)
NADPH + O2 + Ferulate => NADP + 5-Hydroxyferulate
  RXN-1121, rxn30775; not balanced as written (MI:H:-1/O:-1|CI:1)
O2 + 2-Oxoglutarate + Gibberellin A29 => CO2 + Succinate + Gibberellin A29-catabolite
  RXN-114, rxn30776; not balanced as written (MI:H:-3/O:-1|CI:-1)
NADPH + O2 + Ferulaldehyde => NADP + 5-Hydroxyconiferaldehyde
  RXN-1142, rxn30777; not balanced as written (MI:H:-1/O:-1|CI:1)
Nitrite + 6 Reduced-ferredoxins <=> NH3 + 6 Oxidized-ferredoxins
  RXN-1161, rxn30778; not balanced as written (MI:H:3/O:-2|CI:7)
O2 + 2-Oxoglutarate + Gibberellin A8 => CO2 + Succinate + Gibberellin A8-catabolite
  RXN-118, rxn30779; not balanced as written (MI:H:-3/O:-1|CI:-1)
NAD + Ferulaldehyde => NADH + Ferulate
  RXN-1241-(NAD), rxn30781; not balanced as written (MI:O:1|CI:-2)
NADP + Ferulaldehyde => NADPH + Ferulate
  RXN-1241-(NADP), rxn30782; not balanced as written (MI:O:1|CI:-2)
3-Hexenol => 2 H+ + 3-Hexenal
  RXN-1347, rxn30783; dG'0 -10.1 +/- 2.1 kcal/mol (dGPredictor); not balanced as written (CI:-2)
trans-2-hexenol => 2 H+ + Leaf aldehyde
  RXN-1348, rxn30784; dG'0 -6.6 +/- 0.5 kcal/mol (eQuilibrator); not balanced as written (CI:-2)
NADPH + O2 + L-Tryptophan => NADP + CO2 + 3-Indoleacetaldoxime
  RXN-1402, rxn30786; not balanced as written (MI:H:-3/O:-1|CI:1)
3-Indoleacetonitrile => NH3 + Indoleacetate
  RXN-1404, rxn30788; not balanced as written (MI:H:4/O:2)
indol + DL-Glyceryl 1-phosphate => 2 H+ + Indoleglycerol phosphate
  RXN-1407, rxn30790; not balanced as written (CI:-2)
Glucobrassicin <=> beta-D-Glucose + indol-3-ylacetothiohydroxamate-O-sulfonate
  RXN-1444, rxn30791; not balanced as written (MI:H:1/O:1|CI:-1)
NADP + Afzelechin => NADPH + cis-3,4-Leucopelargonidin
  RXN-1481, rxn30793; not balanced as written (MI:H:-1/O:-1|CI:1)
NADP + Cianidanol => NADPH + Resivit
  RXN-1484, rxn30794; not balanced as written (MI:H:-1/O:-1|CI:1)
Cianidanol + Afzelechin <=> CPD-1981
  RXN-1485, rxn30795; not balanced as written (CPDFORMERROR)
O2 + 2-Oxoglutarate + Gibberellin A51 => CO2 + Succinate + Gibberellin A51-catabolite
  RXN-172, rxn30796; not balanced as written (MI:H:-3/O:-1|CI:-1)
H2O + 2 Amylose <=> alpha-Maltose
  RXN-1827, rxn30797; not balanced as written (MI:R:-4)
Cinnamoyl-CoA => CoA + (E)-Cinnamate
  RXN-2001, rxn30798; not balanced as written (MI:H:-1/O:-1|CI:1)
Benzoyl-CoA => CoA + Benzoate
  RXN-2005, rxn30800; not balanced as written (MI:H:1/O:1|CI:-1)
NADPH + O2 + Benzoate => NADP + SALC
  RXN-2007, rxn30801; not balanced as written (MI:H:-1/O:-1|CI:1)
Benzoyl-CoA => 2-hydroxybenzoyl-CoA
  RXN-2008, rxn30802; not balanced as written (MI:O:1)
2-hydroxybenzoyl-CoA => CoA + SALC
  RXN-2009, rxn30803; not balanced as written (MI:H:1/O:1|CI:-1)
NADP + 18-Oxooleate => NADPH + Octadec-9-ene-1,18-dioic-acid
  RXN-2122, rxn30804; not balanced as written (MI:O:1|CI:-2)
Acetyl-CoA + 4-methylthio 2-oxobutyrate => CoA + 2-(2'-Methylthio)ethylmalate
  RXN-2202, rxn30806; not balanced as written (MI:H:1/O:1|CI:-1)
NADPH + O2 + Homomethionine => NADP + CO2 + 4-Methylthiobutanaldoxime
  RXN-2206, rxn30807; not balanced as written (MI:H:-3/O:-1|CI:1)
NADPH + O2 + 4-Coumaroylshikimate => NADP + 5-O-Caffeoylshikimic acid
  RXN-2581, rxn30808; not balanced as written (MI:H:-1/O:-1|CI:1)
NADPH + O2 + p-Coumaroyl quinic acid => NADP + Chlorogenate
  RXN-2583, rxn30809; not balanced as written (MI:H:-1/O:-1|CI:1)
O2 + 2-Oxoglutarate + Gibberellin A34 => CO2 + Succinate + Gibberellin A34-catabolite
  RXN-292, rxn30810; not balanced as written (MI:H:-3/O:-1|CI:-1)
L-Glutamate + Indoleacetate <=> H2O + IAA-Glu
  RXN-2947, rxn30814; dG'0 3.1 +/- 0.7 kcal/mol (eQuilibrator)
L-Glutamine + Indoleacetate <=> H2O + IAA-Gln
  RXN-2948, rxn30815
NADPH + O2 + Antheraxanthin => NADP + Violaxanthin
  RXN-314, rxn30816; not balanced as written (MI:H:1/O:1|CI:-1)
NADPH + 3 Malonyl-CoA + 4-Coumaroyl-CoA => NADP + 4 CoA + 3 CO2 + Isoliquiritigenin
  RXN-3142, rxn30817; not balanced as written (MI:H:2/O:-1|CI:4)
NADPH + O2 + Zeaxanthin => NADP + Antheraxanthin
  RXN-325, rxn30818; not balanced as written (MI:H:1/O:1|CI:-1)
2 Ascorbate radical => H2O2 + 2 L-Ascorbate
  RXN-3521, rxn30819; not balanced as written (MI:H:-6/O:-2|CI:-2)
Ascorbate radical => O2 + L-Ascorbate
  RXN-3541, rxn30820; not balanced as written (MI:H:-2/O:-2|CI:-1)
2 NADPH + delta8,14 -Sterol => 2 NADP + 4alpha-Methylfecosterol
  RXN-4144, rxn30821; not balanced as written (CI:2)
2 H+ + delta24-25-sitosterol <=> Sitosterol
  RXN-4224, rxn30822; not balanced as written (CI:-2)
NADPH + O2 + Campesterol => NADP + 22alpha-Hydroxy-campesterol
  RXN-4225, rxn30823; not balanced as written (MI:H:-1/O:-1|CI:1)
NADPH + O2 + 5alpha-Campestan-3-one => NADP + 22alpha-Hydroxy-5alpha-campestan-3-one
  RXN-4230, rxn30824; not balanced as written (MI:H:-1/O:-1|CI:1)
NADPH + O2 + Campest-4-en-3-one => NADP + 22alpha-Hydroxy-campest-4-en-3-one
  RXN-4231, rxn30825; not balanced as written (MI:H:-1/O:-1|CI:1)
NADPH + H+ + Stigmasterol => NADP + Sitosterol
  RXN-4243, rxn30827; dG'0 -15.5 +/- 0.4 kcal/mol (eQuilibrator)
NADPH + Isopentenyl-ATP => NADP + trans-Zeatin riboside triphosphate
  RXN-4304, rxn30828; not balanced as written (MI:H:-1/O:1|CI:1)
NADPH + Isopentenyl-ADP => NADP + trans-Zeatin riboside diphosphate
  RXN-4306, rxn30829; not balanced as written (MI:H:-1/O:1|CI:1)
NADPH + Isopentenyl-AMP => NADP + trans-Zeatin riboside monophosphate
  RXN-4308, rxn30830; not balanced as written (MI:H:-1/O:1|CI:1)
Isopentenyl-ATP => Phosphate + Isopentenyl-ADP
  RXN-4309, rxn30831; dG'0 -40.0 +/- 1.6 kcal/mol (dGPredictor); not balanced as written (MI:H:1/O:1|CI:-1)
trans-Zeatin riboside triphosphate => Phosphate + trans-Zeatin riboside diphosphate
  RXN-4310, rxn30832; dG'0 -40.0 +/- 1.6 kcal/mol (dGPredictor); not balanced as written (MI:H:1/O:1|CI:-1)
Isopentenyl-ADP => Phosphate + Isopentenyl-AMP
  RXN-4311, rxn30833; dG'0 -40.5 +/- 1.8 kcal/mol (dGPredictor); not balanced as written (MI:O:1|CI:-2)
trans-Zeatin riboside diphosphate => Phosphate + trans-Zeatin riboside monophosphate
  RXN-4312, rxn30834; dG'0 -40.5 +/- 1.8 kcal/mol (dGPredictor); not balanced as written (MI:O:1|CI:-2)
Isopentenyl-AMP => Phosphate + Indolepyruvate
  RXN-4313, rxn30835; not balanced as written (MI:C:-4/H:-11/N:-4|CI:-1)
N6-Dimethylallyladenine + Ribose => Indolepyruvate
  RXN-4315, rxn30837; not balanced as written (MI:C:4/H:15/N:4/O:2|CI:1)
trans-Zeatin riboside => Indolepyruvate
  RXN-4316, rxn30838; not balanced as written (MI:C:4/H:13/N:4/O:2|CI:1)
N6-Dimethylallyladenine => Zeatin
  RXN-4317, rxn30839; not balanced as written (MI:O:1)
H2O + trans-Zeatin riboside => Zeatin + Ribose
  RXN-4318, rxn30840; dG'0 -4.5 +/- 0.5 kcal/mol (eQuilibrator)
H2O + cis-Zeatin riboside => Ribose + cis-Zeatin
  RXN-4541, rxn30841; dG'0 -4.5 +/- 0.5 kcal/mol (eQuilibrator)
NADPH + O2 + L-Phenylalanine => NADP + CO2 + (Z)-Phenylacetaldehyde oxime
  RXN-4602, rxn30843; not balanced as written (MI:H:-3/O:-1|CI:1)
Adenosine + FADH2 + 3-Methylbut-2-enal => FAD + Indolepyruvate
  RXN-4641, rxn30845; not balanced as written (MI:C:4/H:15/N:4/O:2|CI:1)
(E)-geranyl phosphate => PPi + (L)-alpha-Terpineol
  RXN-5101, rxn30849; not balanced as written (MI:H:2/O:4/P:1|CI:-1)
NADPH + O2 + Kaurenol <=> NADP + Kaurenal
  RXN-5242, rxn30850; not balanced as written (MI:H:-3/O:-2|CI:1)
NADPH + O2 + Aromadendrin => NADP + Taxifolin
  RXN-525, rxn30851; not balanced as written (MI:H:-1/O:-1|CI:1)
O2 + 2-Oxoglutarate + Taxifolin <=> CO2 + Succinate + CPD-520
  RXN-527, rxn30852; not balanced as written (CPDFORMERROR)
NADPH + O2 + Mg-Protoporphyrin IX 13-monomethyl ester => NADP + 13(1)-Hydroxy-Mg-protoporphyrin IX 13-monomethyl ester
  RXN-5282, rxn30853; not balanced as written (MI:H:-1/O:-1|CI:1)
NADPH + O2 + 13(1)-Hydroxy-Mg-protoporphyrin IX 13-monomethyl ester => NADP + 13(1)-Oxo-Mg-protoporphyrin IX 13-monomethyl ester
  RXN-5283, rxn30854; not balanced as written (MI:H:-3/O:-2|CI:1)
NADPH + O2 + 13(1)-Oxo-Mg-protoporphyrin IX 13-monomethyl ester <=> NADP + Divinylprotochlorophyllide
  RXN-5284, rxn30855; not balanced as written (MI:H:-3/O:-2|CI:1)
GDP-mannose + CPD-5162 <=> GDP + H+ + CPD-5163
  RXN-5464, rxn30856
CPD-166 + CPD-5170 <=> Oligosaccharide-PP-Dol + DOLICHOLP
  RXN-5472, rxn30857; not balanced as written (MI:C:-127/H:-210/O:-60/R:1|CI:-1)
NADP + UDP-L-rhamnose => NADPH + UDP-glucose
  RXN-5482, rxn30858; not balanced as written (MI:H:-1/O:-1|CI:1)
NADPH + O2 + alpha-Carotene => NADP + Zeinoxanthin
  RXN-5961, rxn30861; not balanced as written (MI:H:-1/O:-1|CI:1)
NADPH + O2 + Zeinoxanthin => NADP + Lutein
  RXN-5962, rxn30862; not balanced as written (MI:H:-1/O:-1|CI:1)
9-mercaptodesthiobiotin => S + Dethiobiotin
  RXN-5984, rxn30863
O2 + 2-Oxoglutarate + Resivit => CO2 + Succinate + IdB 1027
  RXN-602, rxn30864; not balanced as written (MI:H:-5/O:-2|CI:-1)
5-10-Methenyltetrahydrofolate => 5-Formyltetrahydrofolate
  RXN-6321, rxn30866; not balanced as written (MI:H:1/O:1|CI:-1)
NAD + 3-Aminopropanal => NADH + beta-Alanine
  RXN-6382-(NAD), rxn30868; not balanced as written (MI:O:1|CI:-2)
NADP + 3-Aminopropanal => NADPH + beta-Alanine
  RXN-6382-(NADP), rxn30869; not balanced as written (MI:O:1|CI:-2)
3-Hydroxypropanoyl-CoA => CoA + Hydracrylic acid
  RXN-6384, rxn30871; not balanced as written (MI:H:1/O:1|CI:-1)
O2 + 2-Oxoglutarate + Gibberellin 44 => CO2 + Succinate + GA38
  RXN-6524, rxn30875
NADPH + O2 + Gibberellin A12 aldehyde => NADP + Gibberellin A14 aldehyde
  RXN-6545, rxn30876; not balanced as written (MI:H:-1/O:-1|CI:1)
O2 + 2-Oxoglutarate + GA4 => CO2 + Succinate + Gibberellin A34
  RXN-6550, rxn30877; not balanced as written (MI:C:-1/H:-3|CI:-1)
O2 + 2-Oxoglutarate + DIBOA => CO2 + Succinate + TRIBOA
  RXN-6685, rxn30879
FAD + DL-Glyceryl 1-phosphate <=> Glycerone-phosphate + FADH2
  RXN-6841, rxn30880
Xanthoxin <=> 2 H+ + Abscisic aldehyde
  xanthoxin:NAD+ oxidoreductase, rxn30881; not balanced as written (CI:2)
H+ + Dihydrolipoate + ribose-1-arsenate => Lipoate + Arsenite + Ribose
  RXN-7002, rxn30882
NADPH + O2 + 6-Oxocampestanol => NADP + Cathasterone
  RXN-715, rxn30885; not balanced as written (MI:H:-1/O:-1|CI:1)
NADPH + O2 + Castasterone => NADP + Brassinolide
  RXN-720, rxn30886; not balanced as written (MI:H:-1/O:-1|CI:1)
H2O + Inositol 1,2,3,5,6-pentakisphosphate <=> Phosphate + 1D-myo-inositol (1,2,5,6) tetrakisphosphate
  RXN-7242, rxn30887; dG'0 1.0 +/- 0.4 kcal/mol (eQuilibrator)
H2O + Inositol 1,2,3,5,6-pentakisphosphate <=> Phosphate + 1D-myo-inositol (1,2,3,6) tetrakisphosphate
  RXN-7247, rxn30892; dG'0 1.0 +/- 0.4 kcal/mol (eQuilibrator)
O2 + 2-Oxoglutarate + Gibberellin A37 open lactone => CO2 + Succinate + H+ + Gibberellin A36
  RXN-7590, rxn30905; not balanced as written (MI:H:-1/O:-1|CI:1)
O2 + 2-Oxoglutarate + Gibberellin A36 => 2 CO2 + Succinate + GA4
  RXN-7591, rxn30906; not balanced as written (MI:C:1/H:2|CI:2)
NADPH + O2 + Gibberellin A14 => NADP + CO2 + GA4
  RXN-7619, rxn30910; not balanced as written (MI:C:1/H:-1|CI:3)
NADPH + O2 + Naringenin => NADP + Apigenin
  RXN-7650, rxn30911; not balanced as written (MI:H:-4/O:-2)
NADPH + O2 + Apigenin => NADP + Luteolin
  RXN-7651, rxn30912; not balanced as written (MI:H:-1/O:-1|CI:1)
NADPH + O2 + Naringenin => NADP + Eriodictyol
  RXN-7652, rxn30913; not balanced as written (MI:H:-1/O:-1|CI:1)
NADPH + O2 + Eriodictyol <=> NADP + Luteolin
  RXN-7653, rxn30914; not balanced as written (MI:H:-4/O:-2)
NADPH + O2 + Chlorophyllide => NADP + 7-Hydroxychlorophyllide a
  RXN-7676, rxn30915; not balanced as written (MI:H:-1/O:-1|CI:1)
NADPH + O2 + 7-Hydroxychlorophyllide a <=> NADP + Chlorophyllide b
  RXN-7677, rxn30916; not balanced as written (MI:H:-3/O:-2|CI:1)
NADP + Chlorophyll b <=> NADPH + O2 + 7(1)-Hydroxychlorophyll a
  RXN-7678, rxn30917; not balanced as written (MI:H:3/O:2|CI:-1)
NADPH + O2 + Chlorophyll a => H2O + NADP + 7(1)-Hydroxychlorophyll a
  RXN-7679, rxn30918
NAD + HYXN => NADH + XAN
  RXN-7682, rxn30919; not balanced as written (MI:H:1/O:1|CI:-1)
NADPH + O2 + Campestanol => NADP + 6-Deoxocathasterone
  RXN-773, rxn30923; not balanced as written (MI:H:-1/O:-1|CI:1)
L-Glutamate + tetrahydrodipicolinate => 2-Oxoglutarate + LL-2,6-Diaminopimelate
  RXN-7737, rxn30924; not balanced as written (MI:H:3/O:1|CI:1)
O2 + 6-Deoxocathasterone => 6-Deoxoteasterone
  RXN-774, rxn30926; not balanced as written (MI:O:-1)
2 O2 + Pheophorbide a <=> Red chlorophyll catabolite
  RXN-7740, rxn30927; not balanced as written (MI:H:3/O:-2|CI:1)
H+ + Red chlorophyll catabolite => Primary fluorescent chlorophyll catabolite
  RXN-7741, rxn30928; not balanced as written (CI:-2)
O2 + 6-Deoxotyphasterol => 6-Deoxocastasterone
  RXN-777, rxn30929; not balanced as written (MI:O:-1)
O2 + 6-Deoxocastasterone => 6alpha-Hydroxy-castasterone
  RXN-778, rxn30930; not balanced as written (MI:O:-1)
NADPH + O2 + Cholesterol => NADP + 22beta-Hydroxycholesterol
  RXN-7875, rxn30931; not balanced as written (MI:H:-1/O:-1|CI:1)
NADPH + O2 + Sitosterol => NADP + (22alpha)-hydroxy-sitosterol
  RXN-7876, rxn30932; not balanced as written (MI:H:-1/O:-1|CI:1)
NADPH + O2 + delta5-Avenasterol => NADP + (22alpha)-hydroxy-isofucosterol
  RXN-7877, rxn30933; not balanced as written (MI:H:-1/O:-1|CI:1)
NADPH + O2 + cholestanol => NADP + (22alpha)-hydroxy-cholestanol
  RXN-7878, rxn30934; not balanced as written (MI:H:-1/O:-1|CI:1)
NADH + O2 + Zeaxanthin => NAD + Antheraxanthin
  RXN-7978-(NAD), rxn30935; not balanced as written (MI:H:-1/O:-1|CI:1)
NADH + O2 + Antheraxanthin => NAD + Violaxanthin
  RXN-7979-(NAD), rxn30936; not balanced as written (MI:H:-1/O:-1|CI:1)
NADP + Sinapaldehyde => NADPH + Sinapate
  RXN-8014, rxn30939; not balanced as written (MI:O:1|CI:-2)
Rattex => 2-Coumarinate
  RXN-8037, rxn30941; not balanced as written (MI:H:-1/O:-1|CI:1)
O2 + Benzaldehyde => H2O2 + Benzoate
  RXN-8088, rxn30942; not balanced as written (MI:H:1/O:1|CI:-1)
O2 + Cinnamaldehyde => H2O2 + (E)-Cinnamate
  RXN-8089, rxn30943; not balanced as written (MI:H:1/O:1|CI:-1)
O2 + 1-Naphthaldehyde => H2O2 + 1-Naphthoic acid
  RXN-8090, rxn30944; not balanced as written (MI:H:1/O:1|CI:-1)
O2 + Geranial => H2O2 + Geranic acid
  RXN-8093, rxn30946; not balanced as written (MI:H:1/O:1|CI:-1)
O2 + Heptanal => H2O2 + HPA
  RXN-8094, rxn30947; not balanced as written (MI:H:1/O:1|CI:-1)
S-Adenosyl-L-methionine + CPD-520 <=> S-Adenosyl-homocysteine + Isorhamnetin
  RXN-8262, rxn30948; not balanced as written (CPDFORMERROR)
UDP-glucose + CPD-520 <=> UDP + Quercetin 7-O-glucoside
  RXN-8264, rxn30950; not balanced as written (CPDFORMERROR)
UDP-L-rhamnose + CPD-520 <=> UDP + quercetin 3-O-rhamnoside
  RXN-8267, rxn30951; not balanced as written (CPDFORMERROR)
O2 + 2 (2Z)-3-(3,4-dihydroxyphenyl)prop-2-enoic acid => 2 3-(2-propenoic acid)-o-benzoquinone
  RXN-8332, rxn30952; not balanced as written (MI:H:-4/O:-2)
Esculetin => 3,4,6-trihydroxy-cis-cinnamate
  RXN-8335, rxn30954; not balanced as written (MI:H:-1/O:-1|CI:1)
GTP <=> PPi + CPD-8111
  RXN-8340, rxn30955; not balanced as written (CPDFORMERROR)
2 H2S + CPD-8111 <=> Molybdopterin
  RXN-8342, rxn30956; not balanced as written (CPDFORMERROR)
L-Cysteine + Molybdoenzyme molybdenum cofactor <=> L-Alanine + MoOS(OH)Dtpp-mP
  RXN-8351, rxn30958; not balanced as written (MI:O:-1)
NADPH + H+ + Brassicasterol => NADP + (24S)-methylcholest-5-en-3beta-ol
  RXN-8352, rxn30959; dG'0 -15.5 +/- 0.4 kcal/mol (eQuilibrator)
Pheophytins => Phytol + Pheophorbide a
  RXN-8357, rxn30960; not balanced as written (MI:H:1/O:1|CI:-1)
CPD-842 + Reduced-cofactors <=> Cl- + trichloromethyl radical + Cofactors
  RXN-8401, rxn30961; not balanced as written (CPDFORMERROR)
dichlorocarbene <=> 2 Cl- + CO
  RXN-8407, rxn30962; not balanced as written (MI:H:1/O:1|CI:-1)
dichlorocarbene <=> Formate + 2 Cl-
  RXN-8408, rxn30963; not balanced as written (MI:H:1/O:2|CI:-3)
H2O + N-Ribosylnicotinamide <=> H+ + Nicotinamide + Ribose
  RXN-8441, rxn30964
Nicotinate ribonucleotide => ribose-5-phosphate + Niacin
  RXN-8444, rxn30965; not balanced as written (MI:H:1/O:1|CI:-1)
H2O + Ox-Thioredoxin + Protein-L-methionine <=> trdrd + Protein-L-Methionine-S-Oxides
  RXN-8668, rxn30966
H2O + L-Methionine + Ox-Thioredoxin <=> trdrd + L-Methionine Sulfoxide
  RXN-8669, rxn30967
6,8-dihydroxypurine => Urate
  RXN-8752, rxn30969; not balanced as written (MI:H:1/O:1|CI:1)
Purine => 8-hydroxypurine
  RXN-8753, rxn30970; not balanced as written (MI:H:-1/O:1|CI:-1)
2 NAD + 2 H+ + 4 e- <=> 2 NADH
  RXN-924-(NAD), rxn30973; not balanced as written (MI:R:-4|CI:-4)
GTP => Phosphate + GDP
  RXN0-1021, rxn30975; dG'0 -40.0 +/- 1.6 kcal/mol (dGPredictor); not balanced as written (MI:H:1/O:1|CI:-1)
ADPribose => AMP + ribose-5-phosphate
  RXN0-1441, rxn30976; dG'0 -41.2 +/- 1.8 kcal/mol (dGPredictor); not balanced as written (MI:O:1|CI:-2)
O2 + CoproporphyrinogenIII => 2 CO2 + ProtoporphyrinogenIX
  RXN0-1461, rxn30977; not balanced as written (MI:H:-2/O:-2|CI:2)
ATP + H+ + L-Cysteine + Uridine <=> PPi + AMP + L-Alanine + 2-thiouridine
  RXN0-2023, rxn30978; not balanced as written (CI:-2)